Gamma H2AX - MDC1
Signalling relations curated in SPIKE. Organism: Homo sapiens.
Foci forming after IR? 

Complex with members: H2AX, MDC1
Downstream: Gamma H2AX - MDC1 activates (+) RNF8 by physical interaction [Mailand 2007, PMID 18001824]
Downstream: Gamma H2AX - MDC1 activates (+) NBN by physical interaction [Karlsson 2007, PMID 17963495]
Downstream: Gamma H2AX - MDC1 activates (+) BRCA1-BARD1 by physical interaction, acting on BARD1 [Lou 2003, PMID 12611903]
Downstream: Gamma H2AX - MDC1 activates (+) BLM [Riches 2008, PMID 18644834]
Downstream: Gamma H2AX - MDC1 activates (+) NuA4 by physical interaction, acting on ACTL6A [Squatrito 2006, PMID 16904321]
Downstream: Gamma H2AX - MDC1 activates (+) UIMCI-BRCA1-BARD1 by physical interaction, acting on BRCA1 [Greenberg 2008, PMID 18369654]